beta-D-GalNAc-(1->4)-[alpha-Neu5Ac-(2->3)]-beta-D-Gal-(1->4)-beta-D-Glc-(1<->1')-Cer (Homo sapiens): relations recorded in HumanCyc
The pairs below are inferred automatically from reactions and complexes. Any citations are for those, not for the pair itself.

beta-D-GalNAc-(1->4)-[alpha-Neu5Ac-(2->3)]-beta-D-Gal-(1->4)-beta-D-Glc-(1<->1')-Cer is used to produce Ganglioside GD2 (d18:1/24:0); cytidine 5'-monophosphate(2-).
beta-D-GalNAc-(1->4)-[alpha-Neu5Ac-(2->3)]-beta-D-Gal-(1->4)-beta-D-Glc-(1<->1')-Cer reacts with CMP-N-acetyl-beta-neuraminate(2-).